MNXR202467: ferulate hydratase/lyase

Reaction: 4-O-beta-D-glucosyl-vanillin (MNXM1370250) + acetate (MNXM26) = 4-O-beta-D-glucosyl-trans-ferulate (MNXM1372174) + H2O (WATER)
Mass and charge balanced.
Compounds:
- 4-O-beta-D-glucosyl-vanillin (MNXM1370250; chebi:179508), C14H18O8, charge 0, SMILES COC1=C(O[C@@H]2O[C@H](CO)[C@@H](O)[C@H](O)[C@H]2O)C=CC(C=O)=C1
- acetate (MNXM26; chebi:30089), C2H3O2, charge -1, SMILES CC(=O)[O-]
- 4-O-beta-D-glucosyl-trans-ferulate (MNXM1372174; chebi:141767), C16H19O9, charge -1, SMILES COC1=C(O[C@@H]2O[C@H](CO)[C@@H](O)[C@H](O)[C@H]2O)C=CC(/C=C/C(=O)[O-])=C1
- H2O (WATER; mnx:WATER), H2O, charge 0, SMILES [H]O[H]
EC numbers: 4.1.2.65 (ferulate hydratase/lyase)

The same reaction in each source database:
- Rhea 76503: 4-O-beta-D-glucosyl-trans-ferulate + H2O = 4-O-beta-D-glucosyl-vanillin + acetate
